Target: hsa-miR-23b-3p
Organism: Homo sapiens
Identifier: MIMAT0000418

Regulation collected from pathway and interaction resources:
1. KLF2 (Krueppel-like factor 2) induces transcription of hsa-miR-23b-3p [TransmiR; PMID 24855060, 25031325]
2. MYC (Myc proto-oncogene protein) represses transcription of hsa-miR-23b-3p [TransmiR; PMID 19219026, 26771806]
3. RELA (Transcription factor p65) induces transcription of hsa-miR-23b-3p [TransmiR; PMID 20144951, 26687158]
4. TP53 (Cellular tumor antigen p53) induces transcription of hsa-miR-23b-3p [TransmiR; PMID 24256616, 27216701]
5. DNMT1 (DNA (cytosine-5)-methyltransferase 1) represses transcription of hsa-miR-23b-3p [TransmiR; PMID 28077801]
6. E2F1 (Transcription factor E2F1) represses transcription of hsa-miR-23b-3p [TransmiR; PMID 26041881]
7. ESR2 (Estrogen receptor beta) induces transcription of hsa-miR-23b-3p [TransmiR; PMID 22231442]
8. HIF1A (Hypoxia-inducible factor 1-alpha) induces transcription of hsa-miR-23b-3p [TransmiR; PMID 25129238]
9. JUN (Transcription factor Jun) represses transcription of hsa-miR-23b-3p [TransmiR; PMID 23580553]
10. KMT2A (Histone-lysine N-methyltransferase 2A) induces transcription of hsa-miR-23b-3p [TransmiR; PMID 24824656]
11. MEN1 (Menin) induces transcription of hsa-miR-23b-3p [TransmiR; PMID 24824656]
12. NFKB1 (Nuclear factor NF-kappa-B p105 subunit) represses transcription of hsa-miR-23b-3p [TransmiR; PMID 22660635]
13. SP1 (Transcription factor Sp1) represses transcription of hsa-miR-23b-3p [TransmiR; PMID 26771806]
14. STAT3 (Signal transducer and activator of transcription 3) induces transcription of hsa-miR-23b-3p [TransmiR; PMID 24341525]